Organism: Bos taurus
Type: enzyme
General function: Energy production and conversion

Associated metabolites
NADH

Protein: Malic enzyme (gene ME2, UniProt Q08DM3, BMDBP02563)